MNXR206859: reaction in the MetaNetX namespace

Reaction: N-acetyl-beta-neuraminate + N-Acetyl-alpha-D-galactosaminyl-polypeptide = sialyl-Tn antigen + H2O
Not balanced or not checked.

The same reaction in each source database:
- VMH SIAASE_OGLYCAN1e: Water + sialyl-Tn antigen => N-acetylneuraminate + Tn antigen
- VMH SIAASE_OGLYCAN1epp: Water + sialyl-Tn antigen => N-acetylneuraminate + Tn antigen
